An enzyme class
Reactions measured:
- 2 ATP + 2 H2O + 2 L-Glutamine + Hydrogenobyrinate <-> 2 ADP + 2 Phosphate + 2 L-Glutamate + Hydrogenobyrinate a,c diamide
- ATP + H2O + L-Glutamine + Hydrogenobyrinate c-monoamide <-> ADP + Phosphate + L-Glutamate + Hydrogenobyrinate a,c diamide
- ATP + H2O + NH3 + Hydrogenobyrinate c-monoamide <-> ADP + Phosphate + Hydrogenobyrinate a,c diamide
- 2 ATP + 2 H2O + 2 Glutamine + (CN,aq)Cobyrinate <-> 2 ADP + 2 Phosphate + 2 Glutamate + (CN,aq)Cobyrinate a,c-diamide
- ATP + H2O + Glutamine + (CN,aq)Cobyrinate c-monoamide <-> ADP + Phosphate + Glutamate + (CN,aq)Cobyrinate a,c-diamide

EC 6.3.5.9, hydrogenobyrinic acid a,c-diamide synthase (glutamine-hydrolysing) (SABIO-RK enzyme)
Other names: hydrogenobyrinic-acid:L-glutamine amido-ligase (AMP-forming); CobB
Class: Ligases > Forming carbon-nitrogen bonds > Carbon--nitrogen ligases with glutamine as amido-N-donor